# ZNF79 (zinc finger protein 79)

Organism: Homo sapiens
Source: CollecTRI
Content: signed transcription factor to target gene interactions collected from curated and text-mined resources

Targets with no sign in the literature, counted as activated by default (1):
- TICAM2 (TIR domain containing adaptor molecule 2): ExTRI; PMID 12756534
